MNXR111289: R07696

Reaction: 3-Hydroxy-2-naphthoate = naphthalene-2,3-diol
Not balanced or not checked.
Compounds:
- 3-Hydroxy-2-naphthoate (MNXM5521; chebi:80383), C11H8O3, charge 0, SMILES O=C(O)C1=C(O)C=C2C=CC=CC2=C1
- naphthalene-2,3-diol (MNXM7583; chebi:38135), C10H8O2, charge 0, SMILES OC1=CC2=CC=CC=C2C=C1O

The same reaction in each source database:
- KEGG R07696: 3-Hydroxy-2-naphthoate <=> 2,3-Dihydroxynaphthalene
- ModelSEED rxn07510 (R07696): 3-Hydroxy-2-naphthoate = 2,3-Dihydroxynaphthalene
